a 5'-(5'-triphosphoguanosine)-AACA-[mRNA] (cpd48740) in ModelSEED biochemistry

formula C49H56N23O38P7R, charge -7; SMILES *P(=O)([O-])O[C@H]1[C@@H](O)[C@H](n2cnc3c(N)ncnc32)O[C@@H]1COP(=O)([O-])O[C@H]1[C@@H](O)[C@H](n2ccc(N)nc2=O)O[C@@H]1COP(=O)([O-])O[C@H]1[C@@H](O)[C@H](n2cnc3c(N)ncnc32)O[C@@H]1COP(=O)([O-])O[C@H]1[C@@H](O)[C@H](n2cnc3c(N)ncnc32)O[C@@H]1COP(=O)([O-])OP(=O)([O-])OP(=O)([O-])OC[C@H]1O[C@@H](n2cnc3c(=O)[nH]c(N)nc32)[C@H](O)[C@@H]1O

Synonyms: G(5')-ppp-AACA-[mRNA]; G5'ppp5'AACA-[mRNA]; a G(5')ppAACA-mRNA

MetaCyc G5pppAACA-mRNAs

Formed in:
- H2O + GDP + H+ + a [protein]-L-histidyl-(5')phosphonato-AACA-[mRNA] <=> PPi + Protein-Histidines + a 5'-(5'-triphosphoguanosine)-AACA-[mRNA] (rxn60434)
Consumed in:
- 2 S-Adenosyl-L-methionine + a 5'-(5'-triphosphoguanosine)-AACA-[mRNA] <=> 2 S-Adenosyl-homocysteine + H+ + a 5'-(N7-methyl'-(5'-triphosphoguanosine)-AACA-[mRNA] (rxn58341)
- S-Adenosyl-L-methionine + a 5'-(5'-triphosphoguanosine)-AACA-[mRNA] <=> S-Adenosyl-homocysteine + H+ + a 5'-(5'-triphosphoguanosine)-AmACA-[mRNA] (rxn60592)